Organism: Homo sapiens

## Subunits
NADH-ubiquinone oxidoreductase chain 1 (MT-ND1, UniProt P03886), EC 1.6.5.3. Core subunit of the mitochondrial membrane respiratory chain NADH dehydrogenase (Complex I) that is believed to belong to the minimal assembly required for catalysis. Complex I functions in the transfer of electrons from NADH to the respiratory chain. The immediate electron acceptor for the enzyme is believed to be ubiquinone (By similarity).
NADH dehydrogenase [ubiquinone] 1 alpha subcomplex subunit 6 (NDUFA6, UniProt P56556). Accessory subunit of the mitochondrial membrane respiratory chain NADH dehydrogenase (Complex I), that is believed to be not involved in catalysis. Complex I functions in the transfer of electrons from NADH to the respiratory chain. The immediate electron acceptor for the enzyme is believed to be ubiquinone
NADH dehydrogenase [ubiquinone] 1 alpha subcomplex subunit 9, mitochondrial (NDUFA9, UniProt Q16795). Accessory subunit of the mitochondrial membrane respiratory chain NADH dehydrogenase (Complex I), that is believed not to be involved in catalysis. Complex I functions in the transfer of electrons from NADH to the respiratory chain. The immediate electron acceptor for the enzyme is believed to be ubiquinone
Complex I intermediate-associated protein 30, mitochondrial (NDUFAF1, UniProt Q9Y375). Chaperone protein involved in the assembly of the mitochondrial NADH:ubiquinone oxidoreductase complex (complex I)
NADH dehydrogenase [ubiquinone] 1 beta subcomplex subunit 6 (NDUFB6, UniProt O95139). Accessory subunit of the mitochondrial membrane respiratory chain NADH dehydrogenase (Complex I), that is believed not to be involved in catalysis. Complex I functions in the transfer of electrons from NADH to the respiratory chain. The immediate electron acceptor for the enzyme is believed to be ubiquinone
NADH dehydrogenase [ubiquinone] iron-sulfur protein 3, mitochondrial (NDUFS3, UniProt O75489), EC 1.6.5.3; 1.6.99.3. Core subunit of the mitochondrial membrane respiratory chain NADH dehydrogenase (Complex I) that is believed to belong to the minimal assembly required for catalysis. Complex I functions in the transfer of electrons from NADH to the respiratory chain. The immediate electron acceptor for the enzyme is believed to be ubiquinone (By similarity).
NADH dehydrogenase [ubiquinone] iron-sulfur protein 7, mitochondrial (NDUFS7, UniProt O75251), EC 1.6.5.3; 1.6.99.3. Core subunit of the mitochondrial membrane respiratory chain NADH dehydrogenase (Complex I) that is believed to belong to the minimal assembly required for catalysis. Complex I functions in the transfer of electrons from NADH to the respiratory chain. The immediate electron acceptor for the enzyme is believed to be ubiquinone (By similarity).

Enzyme or complex: Respiratory chain complex I (early intermediate NDUFAF1 assembly), mitochondrial